A new Vitreoscilla filiformis extract grown on spa water-enriched medium activates endogenous cutaneous antioxidant and antimicrobial defenses through a potential Toll-like receptor 2/protein kinase C, zeta transduction pathway.
A new Vitreoscilla filiformis extract grown on spa water-enriched medium activates endogenous cutaneous antioxidant and antimicrobial defenses through a potential Toll-like receptor 2/protein kinase C, zeta transduction pathway. Yann F Mahe, et al. Clin Cosmet Investig Dermatol. 2013;6:191-196. PMC3770492, Figure 2

PROPAGAPATH (Helios Biosciences, Romainville, France) analysis indicates that PKCζ is a potential transducer of the Vitreoscilla filiformis biomass (VFB) activity of Toll-like receptor 2 (TLR2) in skin included in the minimal signaling pathway connecting TLR2 activation to interleukin 8 (IL8) and chemokine (C-C motif) ligand 20 (CCL20) induction.Abbreviations: FOS, proto oncogene c-Fos; IRAK1, interleukin-1 receptor-associated kinase 1; MYD88, myeloid differentiation primary response gene (88); NF-κB, nuclear factor kappa-light-chain-enhancer of activated B cells; PML1, promyelocytic leukemia protein-1; PRKCz, protein kinase C, zeta; PRKR, protein kinase R; SP1, specificity protein 1; SRC1, steroid receptor coactivator 1; STAT, signal transducer and activator of transcription; STAT3, signal transducer and activator of transcription 3; TLRAP, toll-interleukin 1 receptor domain containing adaptor protein; TRAF6, tumor necrosis factor receptor-associated factor 6.

Text mining of the figure suggests these Homo sapiens genes: TLR2, IRAK1, TIRAP, PRKCZ, MYD88, TRAF6, STAT3, FOS, CCL20
